# C1b-C2b:*-*:C2c+C5a-C2c+C2c; C5a-C2c:*-*:C1b+C6a+O5a-C2b+C6a+O1a; O6a-O7a:*-C1a:C6a-C7a
KEGG reaction class RC03112 (atom-type changes at the reaction centre, the different atoms and the matched atoms)

[Substrate-product pairs]
(1E)-4-Oxobut-1-ene-1,2,4-tricarboxylate / 4-Carboxy-2-hydroxy-6-methoxy-6-oxohexa-2,4-dienoate

[Reactions]
4-Carboxy-2-hydroxy-6-methoxy-6-oxohexa-2,4-dienoate + H2O <=> (1E)-4-Oxobut-1-ene-1,2,4-tricarboxylate + Methanol (R09273)

[Pathways]
Aminobenzoate degradation (rn00627)
Microbial metabolism in diverse environments (rn01120)
